Pathway figure: Schema of regulatory mechanisms of endothelial atherosusceptibility discussed in the text
Paper: The atherosusceptible endothelium: endothelial phenotypes in complex haemodynamic shear stress regions in vivo. Peter F. Davies, et al. Cardiovasc Res. 2013 Jul 15;99(2):315-327. PMC3695748, Figure 6
Possible Homo sapiens genes, matched automatically to the figure's text: MIR155, ICAM1, VCAM1, KLF4, KLF2, MIR21

Caption: A schema of regulatory mechanisms of endothelial atherosusceptibility discussed in the text. Flow disturbance in regions susceptible to atherogenesis places a stress load on the biosynthetic capacity of the endothelial endoplasmic reticulum (ER) that leads to ER stress. Activation of the unfolded protein response (UPR) compensates to maintain normal cell function but a residual low-level chronic inflammatory state persists. Pro-inflammatory molecules are up-regulated (left) and protective molecules down-regulated (right). MicroRNAs (miRs) regulated up or down by disturbed flow regulate (at least in part) the pro-inflammatory state and are shown in a reciprocal transcriptional relationship to their targets. Notes: eNOS is a direct target of miR-155, inhibiting eNOS in cytokine-induced inflammation, however, differential miR-155 expression has not yet been demonstrated in disturbed flow. miR-143/145 is increased by flow-induced suppression of KLF2 and is shed in endothelial exosomes (Figure D). Not shown in this schema or discussed in the text (because of space limitations) are other regulatory mechanisms believed to contribute to endothelial pro-inflammatory phenotype through the MAPK pathway that mimics cytokine-induced mechanisms and through a low level of protective Nrf2 in atherosusceptible endothelium in mice.
